omega-hydroxy-MK-9 DH-2 (cpd33338) in ModelSEED biochemistry

formula C56H82O3, charge 0, mass 803.262; SMILES CC1=C(C/C=C(\C)CCCC(C)CC/C=C(\C)CC/C=C(\C)CC/C=C(\C)CC/C=C(\C)CC/C=C(\C)CC/C=C(\C)CC/C=C(\C)CO)C(=O)c2ccccc2C1=O; InChIKey SIXCRFGMVUATBG-HSHHTCJHSA-N

Synonyms: 2-[(2E,10E,14E,18E,22E,26E,30E,34E)-36-hydroxy-3,7,11,15,19,23,27,31,35-nonamethylhexatriaconta-2,10,14,18,22,26,30,34-octaen-1-yl]-3-methylnaphthalene-1,4-dione; omega-hydroxy-MK-9(H2; omega-hydroxy-MK-9(II-H2); omega-hydroxy-beta-dihydromenaquinone-9; omega-hydroxy-dihydromenaquinone-9

MetaCyc CPD-18194; ChEBI 140189

Formed in:
- O2 + 2 H+ + MK-9(H2 + 2 Reduced-ferredoxins <=> H2O + 2 Oxidized-ferredoxins + omega-hydroxy-MK-9 DH-2 (rxn47060, EC 1.14.15.27)
- O2 + 2 H+ + MK-9(H2 + 2 reduced [2Fe-2S]-[ferredoxin] <=> H2O + omega-hydroxy-MK-9 DH-2 + 2 oxidized [2Fe-2S]-[ferredoxin] (rxn54139)
Consumed in:
- 3-phosphoadenylylsulfate + omega-hydroxy-MK-9 DH-2 <=> Adenosine 3-5-bisphosphate + H+ + S881 (rxn41467, EC 2.8.2.f)